Organism: Homo sapiens

Complexes listed under this subunit:
1. [this subunit] x3 [PDB; PDB:1a12]
2. KPNA4 x8, [this subunit] x8 [PDB; PDB:5tbk]
3. [this subunit] x2, NTMT2 x2 [PDB; PDB:6dub]
4. [this subunit] x2, NTMT1 x2 [PDB; PDB:5e1o, PDB:5e1m, PDB:5e2b, PDB:5e2a, PDB:5e1b, PDB:5e1d]

Subunit: RCC1